a ganglioside GD1b (d18:1(4E)) + H2O = a ganglioside GM1 (d18:1(4E)) + N-acetylneuraminate
Rhea reaction RHEA:48064

Left side:
- a ganglioside GD1b (d18:1(4E)) [β-Gal-(1→3)-β-GalNAc-(1→4)-[α-Neu5Ac-(2→8)-α-Neu5Ac-(2→3)]-β-Gal-(1→4)-β-Glc-(1↔1')-Cer(2−)]: CHEBI:87785; formula C67H111N4O39R, charge -2; SMILES *C(=O)N[C@@H](CO[C@@H]1O[C@H](CO)[C@@H](O[C@@H]2O[C@H](CO)[C@H](O[C@@H]3O[C@H](CO)[C@H](O)[C@H](O[C@@H]4O[C@H](CO)[C@H](O)[C@H](O)[C@H]4O)[C@H]3NC(C)=O)[C@H](O[C@]3(C(=O)[O-])C[C@H](O)[C@@H](NC(C)=O)[C@H]([C@H](O)[C@@H](CO)O[C@]4(C(=O)[O-])C[C@H](O)[C@@H](NC(C)=O)[C@H]([C@H](O)[C@H](O)CO)O4)O3)[C@H]2O)[C@H](O)[C@H]1O)[C@H](O)/C=C/CCCCCCCCCCCCC
- H2O [water]: CHEBI:15377; formula H2O, charge 0; SMILES O
Right side:
- a ganglioside GM1 (d18:1(4E)) [α-N-acetylneuraminosyl-(2→3)-[β-D-galactosyl-(1→3)-N-acetyl-β-D-galactosaminyl-(1→4)]-β-D-galactosyl-(1→4)-β-D-glucosyl-(1↔1')--N-acylsphingosine(1−)]: CHEBI:77709; formula C56H95N3O31R, charge -1; SMILES *C(=O)N[C@@H](CO[C@@H]1O[C@H](CO)[C@@H](O[C@@H]2O[C@H](CO)[C@H](O[C@@H]3O[C@H](CO)[C@H](O)[C@H](O[C@@H]4O[C@H](CO)[C@H](O)[C@H](O)[C@H]4O)[C@H]3NC(C)=O)[C@H](O[C@]3(C(=O)[O-])C[C@H](O)[C@@H](NC(C)=O)[C@H]([C@H](O)[C@H](O)CO)O3)[C@H]2O)[C@H](O)[C@H]1O)[C@H](O)/C=C/CCCCCCCCCCCCC
- N-acetylneuraminate: CHEBI:35418; formula C11H18NO9, charge -1; SMILES CC(=O)N[C@H]1[C@H]([C@H](O)[C@H](O)CO)OC(O)(C(=O)[O-])C[C@@H]1O
Reaction SMILES (left to right): *C(=O)N[C@@H](CO[C@@H]1O[C@H](CO)[C@@H](O[C@@H]2O[C@H](CO)[C@H](O[C@@H]3O[C@H](CO)[C@H](O)[C@H](O[C@@H]4O[C@H](CO)[C@H](O)[C@H](O)[C@H]4O)[C@H]3NC(C)=O)[C@H](O[C@]3(C(=O)[O-])C[C@H](O)[C@@H](NC(C)=O)[C@]([H])([C@H](O)[C@@H](CO)O[C@]4(C(=O)[O-])C[C@H](O)[C@@H](NC(C)=O)[C@]([H])([C@H](O)[C@H](O)CO)O4)O3)[C@H]2O)[C@H](O)[C@H]1O)[C@H](O)/C=C/CCCCCCCCCCCCC.[H]O[H]>>*C(=O)N[C@@H](CO[C@@H]1O[C@H](CO)[C@@H](O[C@@H]2O[C@H](CO)[C@H](O[C@@H]3O[C@H](CO)[C@H](O)[C@H](O[C@@H]4O[C@H](CO)[C@H](O)[C@H](O)[C@H]4O)[C@H]3NC(C)=O)[C@H](O[C@]3(C(=O)[O-])C[C@H](O)[C@@H](NC(C)=O)[C@]([H])([C@H](O)[C@H](O)CO)O3)[C@H]2O)[C@H](O)[C@H]1O)[C@H](O)/C=C/CCCCCCCCCCCCC.[H][C@@]1([C@H](O)[C@H](O)CO)OC(O)(C(=O)[O-])C[C@H](O)[C@H]1NC(C)=O
Status: approved, chemically balanced.
Specific form of: a ganglioside GD1b + H2O = a ganglioside GM1 + N-acetylneuraminate (RHEA:47876)

Enzymes curated in Swiss-Prot (4 proteins, 4 organisms):
- Bos taurus (Bovine): NEU3, Sialidase-3 (O97859; physiological direction left-to-right; by similarity)
- Homo sapiens (Human): NEU3, Sialidase-3 (Q9UQ49; physiological direction left-to-right; curator inference; PMID:10405317)
- Mus musculus (Mouse): Neu3, Sialidase-3 (Q9JMH7; physiological direction left-to-right; by similarity)
- Rattus norvegicus (Rat): Neu3, Sialidase-3 (Q99PW5; physiological direction left-to-right; by similarity)

Literature: PMID:10405317
